Organism: Homo sapiens

Receptors in cell-cell communication lists:
CD63 (CD63 antigen): listed by Baccin 2019 (via LIANA), CellTalkDB, Cellinker (via LIANA), ConnectomeDB2025, EMBRACE (via LIANA), LIANA consensus, LRdb, NicheNet v2, OmniPath ligrecextra, Ramilowski 2015, connectomeDB2020, iTALK; secreted ligand; literature supported; PMID 16917503, 29523123, 28030805
FGFR2 (Fibroblast growth factor receptor 2): listed by CellPhoneDB (via LIANA), CellTalkDB, LIANA consensus, NicheNet v2; PMID 32103204
LRP1 (Prolow-density lipoprotein receptor-related protein 1): listed by ConnectomeDB2025, NicheNet v1; predicted; PMID 11279011, 32702237
CD63+ITGB1: listed by ICELLNET v2; Cell adhesion; PMID 16917503
CD74 (HLA class II histocompatibility antigen gamma chain): listed by ConnectomeDB2025; PMID 34391782
GNRHR (Gonadotropin-releasing hormone receptor): listed by NicheNet v1; predicted
ITGB1 (Integrin beta-1): listed by ConnectomeDB2025; PMID 16917503
MMP1 (Interstitial collagenase): listed by NicheNet v2
MMP2 (72 kDa type IV collagenase): listed by NicheNet v2
MMP9 (Matrix metalloproteinase-9): listed by NicheNet v2

Ligand: TIMP1
Protein name: Metalloproteinase inhibitor 1